Organism: Mycoplasmoides gallisepticum (strain R(low / passage 15 / clone 2)) (Mycoplasma gallisepticum)

Sub-pathway: sn-glycerol 3-phosphate from glycerol
Step 1 of 1: Glycerol kinase, gene glpK (MYCGA0150), UniProt Q7NC65, EC 2.7.1.30
  glycerol + ATP = sn-glycerol 3-phosphate + ADP + H(+) [RHEA:21644]
  Regulation: Inhibited by fructose 1,6-bisphosphate (FBP).
  Evidence for the pathway: by sequence model

Pathway: glycerol degradation via glycerol kinase pathway (polyol metabolism) in Mycoplasmoides gallisepticum (strain R(low / passage 15 / clone 2)) (Mycoplasma gallisepticum).
